Relations of Homo sapiens MCIDAS in Comparative Toxicogenomics Database, through Pathway Commons
Gene-to-gene relations here were derived automatically, often by joining two papers through a shared chemical. They need not mean that one gene acts on the other.

MCIDAS has its expression controlled by TGFB1 [PMID 30165855].
MCIDAS is affected by 17beta-estradiol [PMID 30165855]; N(alpha)-methyl-L-tryptophan [PMID 31054353]; benzo[a]pyrene [PMID 32234424]; cisplatin [PMID 27392435]; titanium dioxide [PMID 34973136].